Glycolysis in Ruminiclostridium cellulolyticum (strain ATCC 35319 / DSM 5812 / JCM 6584 / H10) (Clostridium cellulolyticum)

Class: Carbohydrate degradation

Sub-pathway: pyruvate from D-glyceraldehyde 3-phosphate
Step 4 of 5: Enolase, gene eno (Ccel_2254), UniProt B8I4U1, EC 4.2.1.11
  (2R)-2-phosphoglycerate = phosphoenolpyruvate + H2O [RHEA:10164]
  Cofactors: Mg(2+)
  Location: Cytoplasm. Secreted. Cell surface
  Function: Catalyzes the reversible conversion of 2-phosphoglycerate (2-PG) into phosphoenolpyruvate (PEP). It is essential for the degradation of carbohydrates via glycolysis.
  Evidence for the pathway: by sequence model
